Inhibition of Cyclin‐Dependent Kinase 5: A Strategy to Improve Sorafenib Response in Hepatocellular Carcinoma Therapy
Inhibition of Cyclin‐Dependent Kinase 5: A Strategy to Improve Sorafenib Response in Hepatocellular Carcinoma Therapy. Maximilian A. Ardelt, et al. Hepatology. 2019 Jan;69(1):376-393. PMC6590289, F7

Summary. (A) The treatment of HCC cells with sorafenib causes an inhibition of VEGFR and its downstream targets RAS and RAF. (B) In turn, this leads to the compensatory activation of growth factor receptor signaling, which allows tumor cells to maintain proliferation and migration, mediated via the PI3K/AKT pathway. After activation, growth factor receptors have to be trafficked via the endosomal system and are either degraded via lysosomes or recycled via endosomes. (C) We uncovered that Cdk5 inhibition interferes with intracellular trafficking leading to an increase in vesicle size and an accumulation of respective cargos. (D) Thereby an inhibition of Cdk5 prevents the sorafenib‐induced compensatory activation of growth factor receptors and respective downstream targets and enhances the antitumor effects of sorafenib.
